Left side:
- (3S)-hydroxy-(9Z-octadecenoyl)-CoA [(3S)-3-hydroxyoleoyl-CoA(4−)]: CHEBI:87687; formula C39H64N7O18P3S, charge -4; SMILES CCCCCCCC/C=C\CCCCC[C@H](O)CC(=O)SCCNC(=O)CCNC(=O)[C@H](O)C(C)(C)COP(=O)([O-])OP(=O)([O-])OC[C@H]1O[C@@H](n2cnc3c(N)ncnc32)[C@H](O)[C@@H]1OP(=O)([O-])[O-]
- NAD(+) [NAD(1−)]: CHEBI:57540; formula C21H26N7O14P2, charge -1; SMILES NC(=O)c1ccc[n+]([C@@H]2O[C@H](COP(=O)([O-])OP(=O)([O-])OC[C@H]3O[C@@H](n4cnc5c(N)ncnc54)[C@H](O)[C@@H]3O)[C@@H](O)[C@H]2O)c1
Right side:
- 3-oxo-(9Z-octadecenoyl)-CoA [3-oxooleoyl-CoA(4−)]: CHEBI:87695; formula C39H62N7O18P3S, charge -4; SMILES CCCCCCCC/C=C\CCCCCC(=O)CC(=O)SCCNC(=O)CCNC(=O)[C@H](O)C(C)(C)COP(=O)([O-])OP(=O)([O-])OC[C@H]1O[C@@H](n2cnc3c(N)ncnc32)[C@H](O)[C@@H]1OP(=O)([O-])[O-]
- NADH [NADH(2−)]: CHEBI:57945; formula C21H27N7O14P2, charge -2; SMILES NC(=O)C1=CN([C@@H]2O[C@H](COP(=O)([O-])OP(=O)([O-])OC[C@H]3O[C@@H](n4cnc5c(N)ncnc54)[C@H](O)[C@@H]3O)[C@@H](O)[C@H]2O)C=CC1
- H(+) [hydron]: CHEBI:15378; formula H, charge 1; SMILES [H+]
Reaction SMILES (left to right): CCCCCCCC/C=C\CCCCC[C@H](O)CC(=O)SCCNC(=O)CCNC(=O)[C@H](O)C(C)(C)COP(=O)([O-])OP(=O)([O-])OC[C@H]1O[C@@H](N2C=NC3=C2N=CN=C3N)[C@H](O)[C@@H]1OP(=O)([O-])[O-].NC(=O)C1=CC=C[N+]([C@@H]2O[C@H](COP(=O)([O-])OP(=O)([O-])OC[C@H]3O[C@@H](N4C=NC5=C4N=CN=C5N)[C@H](O)[C@@H]3O)[C@@H](O)[C@H]2O)=C1>>CCCCCCCC/C=C\CCCCCC(=O)CC(=O)SCCNC(=O)CCNC(=O)[C@H](O)C(C)(C)COP(=O)([O-])OP(=O)([O-])OC[C@H]1O[C@@H](N2C=NC3=C2N=CN=C3N)[C@H](O)[C@@H]1OP(=O)([O-])[O-].NC(=O)C1=CN([C@@H]2O[C@H](COP(=O)([O-])OP(=O)([O-])OC[C@H]3O[C@@H](N4C=NC5=C4N=CN=C5N)[C@H](O)[C@@H]3O)[C@@H](O)[C@H]2O)C=CC1.[H+]
Status: approved, chemically balanced.

Enzymes curated in Swiss-Prot (4 proteins, 4 organisms):
- Homo sapiens (Human): HADHA, Trifunctional enzyme subunit alpha, mitochondrial (P40939; physiological direction left-to-right; curator inference; PMID:1550553, PMID:38372965, PMID:8163672, PMID:8651282)
- Mus musculus (Mouse): Hadha, Trifunctional enzyme subunit alpha, mitochondrial (Q8BMS1; physiological direction left-to-right; by similarity)
- Rattus norvegicus (Rat): Hadha, Trifunctional enzyme subunit alpha, mitochondrial (Q64428; physiological direction left-to-right; by similarity)
- Sus scrofa (Pig): HADHA, Trifunctional enzyme subunit alpha, mitochondrial (Q29554; physiological direction left-to-right; by similarity)

These participants make up RHEA:47428: (3S)-hydroxy-(9Z-octadecenoyl)-CoA + NAD(+) = 3-oxo-(9Z-octadecenoyl)-CoA + NADH + H(+)
Gene Ontology function: GO:0016509 long-chain (3S)-3-hydroxyacyl-CoA dehydrogenase (NAD+) activity
Specific form of: a long-chain (3S)-3-hydroxy fatty acyl-CoA + NAD(+) = a long-chain 3-oxo-fatty acyl-CoA + NADH + H(+) (RHEA:52656)
